Relations of Homo sapiens TUBG2 in Comparative Toxicogenomics Database, through Pathway Commons

TUBG2 is affected by 5-aza-2'-deoxycytidine [PMID 23300844]; Arsenic Trioxide [PMID 27829220]; Lactic Acid [PMID 30851411]; N(alpha)-methyl-L-tryptophan [PMID 31054353]; aristolochic acid A [PMID 33212167]; atrazine [PMID 22378314]; benzo[a]pyrene [PMID 27901495]; cisplatin [PMID 23300844]; copper(II) sulfate [PMID 19549813]; cyclosporin A [PMID 20106945, 25562108]; doxorubicin [PMID 29803840]; lead(0) [PMID 28903495]; nickel atom [PMID 24768652, 25583101]; potassium chromate [PMID 22714537]; silicon dioxide [PMID 25351596]; sunitinib [PMID 31533062]; valproic acid [PMID 23179753, 25979313].